S-adenosylmethioninamine biosynthesis in Clostridium perfringens (strain 13 / Type A)

Class: Amine and polyamine biosynthesis

Sub-pathway: S-adenosylmethioninamine from S-adenosyl-L-methionine
Step 1 of 1: S-adenosylmethionine decarboxylase proenzyme, gene speD (CPE0548), UniProt Q8XMZ0, EC 4.1.1.50
  S-adenosyl-L-methionine + H(+) = S-adenosyl 3-(methylsulfanyl)propylamine + CO2 [RHEA:15981]
  Cofactors: pyruvate
  Evidence for the pathway: by sequence model
